YHR202W is a secreted AMP hydrolase involved in NAD salvage
GO-CAM causal activity model. Organism: Saccharomyces cerevisiae S288C.
Gene products: SMN1

Activities:
1. 5'-nucleotidase activity, enabled by SMN1 [sequence similarity: PMID 35123996]
   occurs in: extracellular region [PMID 35123996]
   part of: NAD+ catabolic process [PMID 35123996]